Receptor: Tie1
Organism: Mus musculus
Protein name: Tyrosine-protein kinase receptor Tie-1

Ligands in cell-cell communication lists:
Angpt1 (Angiopoietin-1): listed by Baccin 2020, Cain 2020, ConnectomeDB2025, LIANA mouse consensus, NicheNet v1, OmniPath ligrecextra, Skelly 2018; stimulation; secreted ligand; curators' verdict: correct; PMID 11172728, 15851516
Angpt4 (Angiopoietin-4): listed by Cain 2020, ConnectomeDB2025, Ding 2016, LIANA mouse consensus, NicheNet v1, OmniPath ligrecextra, Skelly 2018; inferred from the human pair; predicted; stimulation; PMID 10051567, 15851516, 23331499
Angpt2 (Angiopoietin-2): listed by Baccin 2020, Cain 2020, LIANA mouse consensus, OmniPath ligrecextra, Skelly 2018; secreted ligand; curators' verdict: correct; PMID 22342979, 27548530
Angptl2 (Angiopoietin-related protein 2): listed by Cain 2020, LIANA mouse consensus, OmniPath ligrecextra, Skelly 2018; PMID 32196115
Angptl4 (Angiopoietin-related protein 4): listed by Cain 2020, LIANA mouse consensus, OmniPath ligrecextra, Skelly 2018; PMID 32196115
Lect2 (Leukocyte cell-derived chemotaxin-2): listed by ConnectomeDB2025; inferred from the human pair; PMID 31474362
Ptprc (Receptor-type tyrosine-protein phosphatase C): listed by NicheNet v1; predicted
Svep1 (Sushi, von Willebrand factor type A, EGF and pentraxin domain-containing protein 1): listed by ConnectomeDB2025; inferred from the human pair; PMID 37097004, 37338522